Operon: ileX
Organism: Escherichia coli K-12 MG1655
Source: RegulonDB 14.5
Location: 3215598-3215673, forward strand
Promoter sequences: the transcription start is the capital letter

Genes in order:
1. ileX (b3069): tRNA-Ile(CAU)

Transcription units:
- ileX, from promoter ileXp (sigma70), start -1 from ileX, sequence acagcaggcgcgcggtaatggctggattgcgacacggagttactttataatccgctaccaTggccccttagctcagtggtt; ends at a mapped terminator. Weak evidence.
